Organism: Deinococcus radiodurans (strain ATCC 13939 / DSM 20539 / JCM 16871 / CCUG 27074 / LMG 4051 / NBRC 15346 / NCIMB 9279 / VKM B-1422 / R1)

Sub-pathway: alpha-ribazole from 5,6-dimethylbenzimidazole
Step 1 of 2: Nicotinate-nucleotide--dimethylbenzimidazole phosphoribosyltransferase, gene cobT (DR_A0240), UniProt Q9RYR8, EC 2.4.2.21
  5,6-dimethylbenzimidazole + nicotinate beta-D-ribonucleotide = alpha-ribazole 5'-phosphate + nicotinate + H(+) [RHEA:11196]

Pathway: alpha-ribazole biosynthesis (nucleoside biosynthesis) in Deinococcus radiodurans (strain ATCC 13939 / DSM 20539 / JCM 16871 / CCUG 27074 / LMG 4051 / NBRC 15346 / NCIMB 9279 / VKM B-1422 / R1).
